MNXR196699: reaction in the MetaNetX namespace

Reaction: 2,4-dihydroxyquinoline (MNXM1372609) + Acceptor (MNXM8975) = a reduced two electron carrier (MNXM36) + 4-hydroxy-2(1H)-quinolone (MNXM4364)
Not balanced or not checked.

The same reaction in each source database:
- MetaCyc RXN-12951: 2,4-dihydroxyquinoline + an oxidized electron carrier => 2-hydroxy-4(1H)-quinolone + a reduced two electron carrier
- MetaCyc RXN-12952: 2,4-dihydroxyquinoline + an oxidized electron carrier => 4-hydroxyquinolin-2(1H)-one + a reduced two electron carrier
